MYB86 regulon
Arabidopsis thaliana, ATRM (Arabidopsis Transcriptional Regulatory Map)

Regulator gene: AT5G26660, myb domain protein 86

Activated targets (1):
- AOX1A (AT3G22370), alternative oxidase 1A: PMID 11967090
